Equation: an aldehyde + 2 oxidized [2Fe-2S]-[ferredoxin] + H2O = a carboxylate + 2 reduced [2Fe-2S]-[ferredoxin] + 3 H(+)
Participants:
- an aldehyde [aldehyde]: CHEBI:17478; formula CHOR, charge 0; SMILES *C=O
- H2O [water]: CHEBI:15377; formula H2O, charge 0; SMILES O
- 2 x oxidized [2Fe-2S]-[ferredoxin]: GENERIC:10000; reactive part [2Fe-2S](2+) (CHEBI:33737)
- a carboxylate [carboxylic acid anion]: CHEBI:29067; formula CO2R, charge -1; SMILES [1*]C(=O)[O-]
- 2 x reduced [2Fe-2S]-[ferredoxin]: GENERIC:10001; reactive part [2Fe-2S](1+) (CHEBI:33738)
- 3 x H(+) [hydron]: CHEBI:15378; formula H, charge 1; SMILES [H+]
Reaction SMILES (left to right): *C([H])=O.S1[Fe+]S[Fe+]1.S1[Fe+]S[Fe+]1.[H]O[H]>>[1*]C(=O)[O-].S1[Fe]S[Fe+]1.S1[Fe]S[Fe+]1.[H+].[H+].[H+]
Status: approved, chemically balanced.
Specific form of: an aldehyde + A + H2O = a carboxylate + AH2 + H(+) (RHEA:56856)

Enzymes curated in Swiss-Prot (5 proteins, 5 organisms):
- Pyrococcus furiosus (strain ATCC 43587 / DSM 3638 / JCM 8422 / Vc1): aor (Q51739; experimental; PMID:1907273, PMID:8390467)
- Thermococcus litoralis (strain ATCC 51850 / DSM 5473 / JCM 8560 / NS-C): for (Q56303; experimental; PMID:8390467)
- Pyrococcus abyssi (strain GE5 / Orsay): aor (Q9V035; by similarity)
- Pyrococcus horikoshii (strain ATCC 700860 / DSM 12428 / JCM 9974 / NBRC 100139 / OT-3): aor (O58778; by similarity)
- Thermococcus kodakarensis (strain ATCC BAA-918 / JCM 12380 / KOD1) (Pyrococcus kodakaraensis (strain KOD1)): aor (Q5JE15; by similarity)

Literature: PMID:8444863, PMID:1907273

Enzyme classification: EC 1.2.7.5, aldehyde ferredoxin oxidoreductase
Gene Ontology function: GO:0033726 aldehyde ferredoxin oxidoreductase activity
Cross-references: MetaCyc 1.2.7.5-RXN; KEGG R07158
Rhea entry RHEA:16421.
